Organism: Mus musculus

Receptors in cell-cell communication lists:
- Ddr2 (Discoidin domain-containing receptor 2): listed by ConnectomeDB2025; inferred from the human pair; PMID 36233024
- Itga1+Itgb1: listed by LIANA mouse consensus
- Itga10+Itgb1: listed by LIANA mouse consensus
- Itga11+Itgb1: listed by LIANA mouse consensus
- Itga2 (Integrin alpha-2): listed by ConnectomeDB2025; inferred from the human pair; PMID 36233024
- Itga2+Itgb1: listed by LIANA mouse consensus
- Itgb1 (Integrin beta-1): listed by ConnectomeDB2025; inferred from the human pair; PMID 36233024

Ligand: Col11a2
Protein name: Collagen alpha-2(XI) chain